Caption: Simplified phenylpropanoid biosynthesis pathway (PAL: phenyl ammonia lyase, C4H: cinnamate 4-hydroxylase, 4CL: 4-coumaroyl CoA ligase, HCT: hydroxycinnamoyl transferase, C3’H: cinnamoyl ester 3’-hydroxylase), C2’H: p -coumaroyl CoA 2’-hydroxylase, PT: prenyltransferase, MS: marmesin synthase, PS: psoralen synthase, P5H: psoralen 5-hydroxylase, B o MT: bergaptol o -methyltransferase, P8H: psoralen 8-hydroxylase, X o MT: xanthotoxol o -methyltransferase, F6’H: feruloyl CoA hydroxylase, CCoAOMT: caffeoyl CoA O-methyltransferase Black dashed arrows: multistep reaction.
Paper: CYP98A22, a phenolic ester 3’-hydroxylase specialized in the synthesis of chlorogenic acid, as a new tool for enhancing the furanocoumarin concentration in Ruta graveolens. Fazeelat Karamat, et al. BMC Plant Biol. 2012;12:152-152. PMC3493272, F1
Pathway figure: CYP98A22, a phenolic ester 3’-hydroxylase specialized in the synthesis of chlorogenic acid, as a new tool for enhancing the furanocoumarin concentration in Ruta graveolens
